Compound: 1-Naphthoic acid
KEGG compound C14091
Also called: 1-Carboxynaphthalene; alpha-Naphthoic acid

Properties:
Formula: C11H8O2
Exact mass: 172.0524
Mol weight: 172.18

Reactions:
1-Naphthaldehyde + NAD+ + H2O <=> 1-Naphthoic acid + NADH + H+ (R06918, EC 1.2.1.-)
1-Naphthoic acid + Oxygen + NADH + H+ <=> cis-1,2-Dihydroxy-1,2-dihydro-8-carboxynaphthalene + NAD+ (R06919, EC 1.14.12.-)

Pathways:
Naphthalene degradation (map00626)
Microbial metabolism in diverse environments (map01120)
Degradation of aromatic compounds (map01220)

Cross-references:
CAS: 86-55-5
PubChem: 854327
KNApSAcK: C00019348
NIKKAJI: J10.616J
